Methylcholanthrene
Gallus gallus, Comparative Toxicogenomics Database, MeSH D008748

Methylcholanthrene results in increased expression of mRNA:
- CYP1A5 (PMID 9705900)

Interactions in context:
- sodium arsenite inhibits the reaction [Methylcholanthrene results in increased expression of CYP1A1 mRNA] (PMID 11042089)

Effects on cell and tissue processes:
- Methylcholanthrene results in increased porphyrin-containing compound biosynthetic process, in Hepatocytes, Cells, Cultured (PMID 2759551)
- [Methylcholanthrene results in increased porphyrin-containing compound biosynthetic process] which results in increased abundance of Porphyrins, in Hepatocytes, Cells, Cultured (PMID 2759551)
